Taurine biosynthesis in Caenorhabditis briggsae

Class: Organosulfur biosynthesis

Sub-pathway: hypotaurine from L-cysteine
Step 1 of 2: Cysteine dioxygenase, gene cdo-1, UniProt Q60TI7, EC 1.13.11.20
  L-cysteine + O2 = 3-sulfino-L-alanine + H(+) [RHEA:20441]
  Cofactors: Fe cation
